The latest FA/BRCA network
Fanconi anemia cells with unrepaired DNA damage activate components of the checkpoint recovery process. Alfredo Rodríguez, et al. Theor Biol Med Model. 2015;12:19. PMC4575447, F1

The latest FA/BRCA network. In response to an ICL, the FA/BRCA network responds by blocking the cell cycle through the ATR and ATM checkpoint kinases and their downstream target p53. Similarly, the FA core complex (FAcore) becomes activated and ubiquitinates FANCD2I complex, which in turn recruits DNA endonucleases (NUC1 and NUC2). These endonucleases unhook the ICL generating a DNA adduct (ADD) and a double strand break (DSB). Translesion synythesis (TLS) takes over the ADD while the DSB can be rejoined either by FA/BRCA-dependent Homologous Recombination (FAHRR), FA/BRCA-independent Homologous Recombination (HRR2), or by the error prone Non-Homologous End-Joining (NHEJ) pathways. Finally, we predict that the CHKREC node, composed by the G2/M transcriptional program and checkpoint recovery proteins, turns off the checkpoint and DNA repair proteins. Rectangles represent proteins or protein complexes, pointed arrows are positive regulatory interactions, and dashed lines with blunt arrows are negative regulatory interactions. Readers may refer to [] for a more detailed description of the FA/BRCA pathway
